ModelSEED model template for mycobacteria. Each reaction is followed by the functional roles that bring it into a model.

ATP + 2 D-Alanine => ADP + Phosphate + H+ + Ala-Ala (rxn00851; conditional)
ATP + 2 D-Alanine <=> ADP + Phosphate + H+ + Ala-Ala (rxn00851; gapfilling)
ATP + Ala-Ala + UDP-N-acetylmuramoyl-L-alanyl-D-glutamyl-L-lysine <=> ADP + Phosphate + H+ + UDP-N-acetylmuramoyl-L-alanyl-D-glutamyl-L-lysyl-D-alanyl-D-alanine (rxn03140; conditional)
ATP + L-Lysine + UDP-N-acetylmuramoyl-L-alanyl-D-glutamate <=> ADP + Phosphate + H+ + UDP-N-acetylmuramoyl-L-alanyl-D-glutamyl-L-lysine (rxn02009; conditional)
ATP + L-Lysine + UDP-N-acetylmuramoyl-L-alanyl-D-glutamate <=> ADP + Phosphate + H+ + UDP-N-acetylmuramoyl-L-alanyl-gamma-D-glutamyl-L-lysine (rxn02010; gapfilling)
ATP + Ala-Ala + UDP-N-acetylmuramoyl-L-alanyl-gamma-D-glutamyl-L-lysine <=> ADP + Phosphate + H+ + UDPMurAc(oyl-L-Ala-D-gamma-Glu-L-Lys-D-Ala-D-Ala) (rxn03141; gapfilling)
Undecaprenylphosphate + UDPMurAc(oyl-L-Ala-D-gamma-Glu-L-Lys-D-Ala-D-Ala) <=> UMP + MurAc(oyl-L-Ala-D-gamma-Glu-L-Lys-D-Ala-D-Ala)-diphospho- undecaprenol (rxn03903; conditional)
  requires: Phospho-N-acetylmuramoyl-pentapeptide-transferase (EC 2.7.8.13)
UDP-N-acetylglucosamine + MurAc(oyl-L-Ala-D-gamma-Glu-L-Lys-D-Ala-D-Ala)-diphospho- undecaprenol <=> UDP + H+ + Undecaprenyl-diphospho-N-acetylmuramoyl-(N-acetylglucosamine)-L-alanyl-gamma-D-glutamyl-L-lysyl-D-alanyl-D-alanine (rxn03933; conditional)
  requires: UDP-N-acetylglucosamine--N-acetylmuramyl-(pentapeptide) pyrophosphoryl-undecaprenol N-acetylglucosamine transferase (EC 2.4.1.227)
ATP + NH3 + Undecaprenyl-diphospho-N-acetylmuramoyl-(N-acetylglucosamine)-L-alanyl-gamma-D-glutamyl-L-lysyl-D-alanyl-D-alanine => ADP + Phosphate + H+ + Undecaprenyl-diphospho-N-acetylmuramoyl-(N-acetylglucosamine)-L-alanyl-D-isoglutaminyl-L-lysyl-D-alanyl-D-alanine (rxn03407; conditional)
  requires: Glutamine synthetase type I (EC 6.3.1.2)
ATP + Undecaprenol <=> ADP + H+ + Undecaprenylphosphate (rxn03900; conditional)
Undecaprenylphosphate + UDP-N-acetylmuramoyl-L-alanyl-D-glutamyl-6-carboxy-L-lysyl-D-alanyl- D-alanine <=> UMP + Undecaprenyl-diphospho-N-acetylmuramoyl-L-alanyl-D-glutamyl-meso-2-6-diaminopimeloyl-D-alanyl-D-alanine (rxn03904; conditional)
  requires: Phospho-N-acetylmuramoyl-pentapeptide-transferase (EC 2.7.8.13)
UDP-N-acetylglucosamine + Undecaprenyl-diphospho-N-acetylmuramoyl-L-alanyl-D-glutamyl-meso-2-6-diaminopimeloyl-D-alanyl-D-alanine <=> UDP + H+ + Undecaprenyl-diphospho-N-acetylmuramoyl--N-acetylglucosamine-L-ala-D-glu-meso-2-6-diaminopimeloyl-D-ala-D-ala (rxn03408; conditional)
  requires: UDP-N-acetylglucosamine--N-acetylmuramyl-(pentapeptide) pyrophosphoryl-undecaprenol N-acetylglucosamine transferase (EC 2.4.1.227)
H2O + Bactoprenyl diphosphate => Phosphate + H+ + Undecaprenylphosphate (rxn03901; conditional)
  requires: Undecaprenyl-diphosphatase (EC 3.6.1.27)
H2O + Bactoprenyl diphosphate => Phosphate + H+ + di-trans,poly-cis-Undecaprenyl phosphate (rxn27419; gapfilling)
UDP-N-acetylmuramoyl-L-Ala-D-gamma-Glu-6-carboxy-L-Lys-(D-Ala)2 + di-trans,poly-cis-Undecaprenyl phosphate <=> UMP + Undecaprenyl-diphospho-N-acetylmuramoyl-L-alanyl-D-glutamyl-meso-2-6-diaminopimeloyl-D-alanyl-D-alanine (rxn20546; gapfilling)

Name of this pathway: Peptidoglycan biosynthesis